Ortholog: malonate decarboxylase delta subunit
KEGG ortholog K13931
Symbol: mdcC

[Functional classification]
KEGG Orthology (KO) > Brite Hierarchies > Protein families: signaling and cellular processes > Transporters
Transporters > Other transporters > Primary active transporters

[Genes in model organisms]
Pseudomonas aeruginosa PAO1: mdcC

[Cross-references]
TC: 3.B.1.1.4

[References]
Hoenke S et al. Sequence of a gene cluster from Klebsiella pneumoniae encoding malonate decarboxylase and expression of the enzyme in Escherichia coli. Eur J Biochem 246:530-8 (1997) PMID:9208947
